Complex: PDCD6IP-SDCBP-SDC1 complex
Species: Homo sapiens
Database: CORUM
Description: The ALIX-syndecan–syntenin complex regulates the biogenesis of exosomes. (PMID:22660413)
Synonyms: ALIX-syndecan–syntenin complex
Functions: regulation of extracellular exosome assembly
Disease: This complex formation is reduced in renal cancer cells due to increased miR-21 expression resulting in enhanced phosphorylation of Akt. (PMID:22660413)
Cell line: MCF-7 cells
Purification: cosedimentation through density gradient; affinity technology
Reference: PMID 22660413

Subunits (3):
- PDCD6IP (programmed cell death 6 interacting protein): Programmed cell death 6-interacting protein
- SDC1 (syndecan 1): Syndecan-1
- SDCBP (syndecan binding protein): Syntenin-1
